MNXR152713: reaction in the MetaNetX namespace

Reaction: diphosphate (MNXM11) + 4-hydroxybenzoyl ACP (MNXM6883) + AMP (MNXM728294) = 4-hydroxybenzoate (MNXM164) + ATP (MNXM3) + acyl carrier protein
Not balanced or not checked.
Compounds:
- diphosphate (MNXM11; chebi:33019), HO7P2, charge -3, SMILES [H]OP(=O)([O-])OP(=O)([O-])[O-]
- 4-hydroxybenzoyl ACP (MNXM6883; biggM:4hbzACP)
- AMP (MNXM728294; chebi:456215), C10H12N5O7P, charge -2, SMILES NC1=NC=NC2=C1N=CN2[C@@H]1O[C@H](COP(=O)([O-])[O-])[C@@H](O)[C@H]1O
- 4-hydroxybenzoate (MNXM164; chebi:17879), C7H5O3, charge -1, SMILES O=C([O-])C1=CC=C(O)C=C1
- ATP (MNXM3; chebi:30616), C10H12N5O13P3, charge -4, SMILES NC1=NC=NC2=C1N=CN2[C@@H]1O[C@H](COP(=O)([O-])OP(=O)([O-])OP(=O)([O-])[O-])[C@@H](O)[C@H]1O
- acyl carrier protein (named as in the source reaction)

The same reaction in each source database:
- BiGG AACPS11: AMP C10H12N5O7P + Diphosphate + 4-hydroxybenzoyl ACP = 4-Hydroxybenzoate + Acyl carrier protein + ATP C10H12N5O13P3
